Curated chemical-gene interactions, Comparative Toxicogenomics Database
Organism: organism not stated

Interactions in context:
- KIF1A protein binds to the compound (PMID 15286375)

Compound: Adenylyl Imidodiphosphate (MeSH D000266)
